Reaction: L-proline [side 1] + H(+) [side 1] + ADP [side 1] + phosphate [side 1] = L-proline [side 2] + ATP [side 1] + H2O [side 1]
Mass and charge balanced. Transport between compartments.
Compounds:
- L-proline (MNXM114; chebi:60039), C5H9NO2, charge 0, SMILES O=C([O-])[C@@H]1CCC[NH2+]1
- H(+) (MNXM1; mnx:PROTON), H, charge 1, SMILES [H+]
- ADP (MNXM40333; chebi:456216), C10H12N5O10P2, charge -3, SMILES NC1=NC=NC2=C1N=CN2[C@@H]1O[C@H](COP(=O)([O-])OP(=O)([O-])[O-])[C@@H](O)[C@H]1O
- phosphate (MNXM9; chebi:43474), HO4P, charge -2, SMILES [H]OP(=O)([O-])[O-]
- ATP (MNXM3; chebi:30616), C10H12N5O13P3, charge -4, SMILES NC1=NC=NC2=C1N=CN2[C@@H]1O[C@H](COP(=O)([O-])OP(=O)([O-])OP(=O)([O-])[O-])[C@@H](O)[C@H]1O
- H2O (WATER; mnx:WATER), H2O, charge 0, SMILES [H]O[H]

The same reaction in each source database:
- BiGG: ADP C10H12N5O10P2 [cytosol] + H+ [cytosol] + Phosphate [cytosol] + L-Proline [cytosol] = ATP C10H12N5O13P3 [cytosol] + H2O H2O [cytosol] + L-Proline [extracellular]
- BiGG: ADP C10H12N5O10P2 [cytosol] + H+ [cytosol] + Phosphate [cytosol] + L-Proline [cytosol] = ATP C10H12N5O13P3 [cytosol] + H2O H2O [cytosol] + L-Proline [periplasm]
- MetaCyc: ATP [inside] + L-proline [outside] + H2O [inside] => ADP [inside] + phosphate [inside] + L-proline [inside] + H+ [inside]
- ModelSEED: H2O [inside] + ATP [inside] + L-Proline [outside] = ADP [inside] + Phosphate [inside] + H+ [inside] + L-Proline [inside]
- VMH: Water [cytosol] + ATP [cytosol] + L-proline [extracellular] => h [cytosol] + ADP [cytosol] + hydrogenphosphate [cytosol] + L-proline [cytosol]
- VMH: Water [cytosol] + ATP [cytosol] + L-proline [periplasm] => h [cytosol] + ADP [cytosol] + hydrogenphosphate [cytosol] + L-proline [cytosol]

Names: L-proline transport via ABC system; L-proline transport via ABC system (periplasm); nonpolar-amino-acid-transporting ATPase; 3.6.3.22-RXN.ce.metaexp.PRO_PRO; ABC-26-RXN.cp; ATP phosphohydrolase (nonpolar-amino-acid-transporting); L-Proline-ABC transport; L-prolinetransportviaABCsystem
EC numbers: 3.6.3.22 (Transferred entry: 7.4.2.2); 7.4.2
Source identifiers: BiGG PROabc, BiGG PROabcpp, MetaCyc ABC-26-RXN, ModelSEED rxn05165, ModelSEED rxn09187, VMH PROabc, VMH PROabcpp
MetaNetX MNXR103210
